RHEA:71091: dehydroepiandrosterone 3-sulfate(out) + 2 Na(+)(out) = dehydroepiandrosterone 3-sulfate(in) + 2 Na(+)(in)

Left side:
- dehydroepiandrosterone 3-sulfate [dehydroepiandrosterone sulfate(1−)] (outside): CHEBI:57905; formula C19H27O5S, charge -1; SMILES C[C@]12CC[C@H](OS(=O)(=O)[O-])CC1=CC[C@@H]1[C@@H]2CC[C@]2(C)C(=O)CC[C@@H]12
- 2 x Na(+) [sodium(1+)] (outside): CHEBI:29101; formula Na, charge 1; SMILES [Na+]
Right side:
- dehydroepiandrosterone 3-sulfate [dehydroepiandrosterone sulfate(1−)] (inside): CHEBI:57905; formula C19H27O5S, charge -1; SMILES C[C@]12CC[C@H](OS(=O)(=O)[O-])CC1=CC[C@@H]1[C@@H]2CC[C@]2(C)C(=O)CC[C@@H]12
- 2 x Na(+) [sodium(1+)] (inside): CHEBI:29101; formula Na, charge 1; SMILES [Na+]
Reaction SMILES (left to right): [H][C@@]12CC=C3C[C@@H](OS(=O)(=O)[O-])CC[C@]3(C)[C@@]1([H])CC[C@]1(C)C(=O)CC[C@@]21[H].[Na+].[Na+]>>[H][C@@]12CC=C3C[C@@H](OS(=O)(=O)[O-])CC[C@]3(C)[C@@]1([H])CC[C@]1(C)C(=O)CC[C@@]21[H].[Na+].[Na+]
Status: approved, transport across a membrane, chemically balanced.

Enzymes curated in Swiss-Prot (4 proteins, 4 organisms):
- Homo sapiens (Human): SLC10A6, Sodium-dependent organic anion transporter (Q3KNW5; experimental; PMID:17491011, PMID:23667501, PMID:24717977)
- Mus musculus (Mouse): Slc10a6, Sodium-dependent organic anion transporter (Q9CXB2; experimental; PMID:23562556)
- Rattus norvegicus (Rat): Slc10a6, Sodium-dependent organic anion transporter (Q70EX6; experimental; PMID:15020217)
- Bos taurus (Bovine): SLC10A6, Sodium-dependent organic anion transporter (A6QP84; by similarity)

Literature: PMID:23667501, PMID:24717977, PMID:17491011
